The Ubiquitin-related Protein Degradation (UPD) Family (TC 8.A.52)

Transporter Classification Database family. Class 8: Accessory Factors Involved in Transport; subclass 8.A: Auxiliary transport proteins.

Connexins, gap junction channels (TC# 1.A.24), undergo both proteasomal and lysosomal degradation, regulating connexin levels. CIP75 [connexin43 (Cx43; TC# 1.A.24.1.1)-interacting protein of 75 kDa], a protein involved in proteasomal degradation, interacts with several connexins. These include connexin40 (Cx40; TC#1.A.24.1.8) and connexin45 (Cx45; TC#1.A.24.2.4). Nuclear magnetic resonance (NMR) analyses identified the direct interaction of the CIP75 UBA domain with the carboxyl-terminal (CT) domains of Cx40 and Cx45. Reduction in the concentration of CIP75 resulted in increased levels of the connexins, and treatment with trafficking inhibitors confirmed that both connexins undergo endoplasmic reticulum-associated degradation (ERAD), and that CIP75 preferentially interacts with the connexin proteins bound for proteasomal degradation from the ER. CIP75 also interacts with ER-localized Cx32 (TC# 1.A.24.1.3) in a process that is likely mediated by Cx32 ubiquitination. Thus, CIP75 regulates the levels of connexins through proteasomal degradation. The prototype member of this family, CIP75, has a region of homology with Ubiquitin extension protein 4 (TC#3.A.25.1.1; B7FZS1) and Polyubiquitin (TC# 3.A.16.1.3; Q7KQK2).